SBML model, repository sybila/biodivine-boolean-models: Spz processing 12 06 2013

The gene nec codes for the serine protease inhibitor (Serpin) SPN43Ac, which negatively regulates the Toll pathway, whereas psh encodes a secreted serine protease required for its activation in response to infection with the fungus Beauveria bassiana and gram positive bacteria. The Necrotic regulates Toll activation by inhibiting PSH, which is involved in the cleavage of SPZ. (Levashina et al., 1999). Serpins are characterized by a highly conserved tertiary structure and a dynamic mechanism of inhibition. The proteinase molecule is distorted and trapped in a covalently linked Serpin–proteinase complex, which is targeted for destruction (Gettins, 2002). NEC has an alanine-rich hinge region and its active site is characterized by leucine and serine in the P1–P01 positions. Following infection with a mixture of Gram-positive and Gram- negative bacteria, the necrotic protein is cleaved (Levashina et al., 1999). Following fungal infection, NEC N-terminal cleavage is blocked by mutations in the serine proteinase PSH, which is required for the fungal and gram-positive bacteria response (Ligoxygakis et al., 2002; Pelte et al., 2006).


Species
- diaminopimelic acid-type: symbol DAP; levels 0-1. PGRPs can discriminate between PGN containing DAP or lysine residue at the third position of the stem peptide. Diaminopimelic (DAP)-type peptidoglycans can activate both the Toll and Imd pathways. PGRP-SA has a poor affinity for Diaminopimelic acid (DAP)-containing peptidoglycans from B. megaterium but binds strongly to DAP-type peptidoglycans from E. coli and L. plantarum. (Leonne et al., 2008)
- Dorso ventral patterning: symbol DV_patterning; levels 0-1; fixed. Dorso-ventral patterning.
- Easter: levels 0-1. Easter is a serine protease containing a Clip domain.
- Fungi: levels 0-1; fixed. Fungi induces the Toll pathway.
- gastrulation-defective: symbol Gd; levels 0-1. GD (Gastrulation defective) is a serine proteases containing a Clip domain.
- Gram-positive specific serine protease: symbol Grass; levels 0-1. Grass can associated with the serine proteases Spirit, Sphinx 1 and 2 or Spheroid (Kambris et al., 2006), in a complex with PRRs (pattern-recognition receptors), directing Grass activity toward SPE (Kambris et al., 2006).
- Gram positive bacteria: symbol GramP_Bact; levels 0-1; fixed. Gram positive bacteria induces the Toll pathway.
- Gram Negative bacteria: symbol GramN_Bact; levels 0-1; fixed. Gram negative bacteria activates Toll pathway.
- GNBP1: levels 0-1. GNBP1 belongs to the family of GNBP Glucan Recognition Proteins (Kim et al., 2000). Members of this family have been reported to bind to (1,3)- glucan, a major component of the fungal cell wall (Ma and Kanost, 2000; Ochiai and Ashida, 2000). In Drosophila, three members of this family, GNBP1 to 3, have been described (Kim et al., 2000). Buchon et al., 2009, showed that full-length GNBP1 had no enzymatic activity. GNBP1 is suggested to be a linker between PGRP-SA and ModSP. GNBP1, PGRP-SA, and PGRP-SD appear to mainly recognize Gram-positive bacteria.
- Gram- negative binding protein 3: symbol GNBP3; levels 0-1. For fungi recognition, over-expression of GNBP3 triggers the Toll pathway, resulting in a constitutive expression of Drosomycin in the absence of an immune challenge (Gottar et al., 2006; Buchon et al., 2009). Among the GNBP, GNBP3 shows the greatest degree of similarity to lepidopteran (1,3)- glucan recognition proteins and was therefore a good candidate for being a fungal-specific sensor.
- modular serine protease: symbol ModSP; levels 0-1. Upstream of Grass, the modular serine protease (modSP), is conserved in insect immune reactions, and plays an essential role in integrating signals from the recognition molecules Gram-negative binding protein (GNBP) 3 and PGN recognition protein (PGRP)-SA to the Grass-SPE-SPZ cascade. Survival and antimicrobial peptide gene expression analyses strongly suggest a role of ModSP in the activation of the Toll pathway by Gram-positive bacteria, these experiments demonstrate that ModSP is essential for Toll activation by Gram-positive bacteria and that over-expression of full-length ModSP is suffici
- Necrotic: symbol Nec; levels 0-1; fixed. nec codes for the serine protease inhibitor (Serpin) SPN43Ac, which negatively regulates the Toll pathway, whereas psh encodes a secreted serine protease required for its activation in response to infection with the fungus Beauveria bassiana and gram positive bacteria. The Necrotic regulates Toll activation by inhibiting PSH, which is involved in the cleavage of SPZ. (Levashina et al., 1999). Serpins are characterized by a highly conserved tertiary structure and a dynamic mechanism of inhibition. The proteinase molecule is distorted and trapped in a covalently linked Serpin–proteinase complex,
- Nudel: symbol Ndl; levels 0-1. NDL (Nudel) is localised within the perivitelline space and associates with the vitelline envelope. It acts as the scaffold of a zymogen activation complex containing GD, SNK and EA. Its own serine protease domain, perhaps autoactivated with the help of cofactors (not known yet), cleaves GD, thus initiating the protease cascade that ends with the proteolytic processing of SPZ to produce the Toll ligand. The sequential action of GD, SNK, EA, and SPZ is supported by genetic studies (Chasanet al., 1992; Smithand DeLotto,1994). NDL, GD, SNK, EA, PSH are serine proteases containing a Clip domain, e
- sulfotransferase Pipe: symbol Pipe; levels 0-1; fixed. The sulfotransferase Pipe is required independently of the NDL/GD/SNK protease cascade to activate Easter (Cho et al., 2010).
- PGRP_SA: levels 0-1. GNBP1, PGRP-SA, and PGRP-SD, appear to mainly recognize Gram-positive bacteria. PGRP-SA recognizes peptidoglycans. PGRP-SA is a receptor of the Toll pathway, which shows elicitor specificity for bacteria with a peptidoglycan structure containing a Lys in the third position of the cross-linking tetrapeptide. PGRP-SA binds strongly to Lys-type peptidoglycan (examples: M. luteus, S. aureus, and L. casei). PGRP-SA has poor affinity for diaminopimelic acid (DAP)-containing peptidoglycan from B. megaterium but binds strongly to DAP-type peptidoglycan from E. coli and L. plantarum. Furthermore, PGRP-
- peptidoglycan recognition proteins: symbol PGRP_SD; levels 0-1. PGRP- SD presumably recognizes Diaminopimelic acid (DAP)-type PGNs from Gram-negative bacteria, thereby activating the Toll pathway (Leone et al., 2008). In addition, flies with the PGRP-SA; PGRP-SD double mutation are highly susceptible to Gram-positive bacteria infection (Bischoff et al., 2004)
- Persephone: symbol Psh; levels 0-1. A third protease cascade leading to the activation of SPE is mediated by the protease PSH (Persephone), which is proteolytically matured by the secreted fungal virulence factor PR1 and Gram-positive bacterial virulence factors. psh is activated by fungal virulence factors (substances that enhance the infectivity of the microbe) and detects proteases and chitinases secreted by spores of fungi that infect insects (entamopathogenic fungi). These virulence factors degrade the cuticle to enable the fungi to gain entry into the host. (Ligoxygakis et al., 2002; Gottar et al., 2006; El Chamy et al. 20
- Snake: symbol Snk; levels 0-1. SNK (Snake) is a serine protease containing a Clip domain N- terminal to the catalytic domain.
- Spz- processing enzyme: symbol SPE; levels 0-1. In microbe recognition, the SPZ-processing enzyme (SPE) is responsible for SPZ cleavage. Spirit, Grass, and SPE, are functional chymotrypsin-like serine proteases containing a Clip domain N-terminal to the catalytic domain. The Clip domain is exclusively found in insect serine proteases and is believed to play a regulatory role in the ssequential activation of SPZ (Valanne et al., 2011).
- Spheroide: levels 0-1. Grass can associated with the serine proteases SPIRIT, Sphinx 1 and 2 or Spheroide (Kambris et al., 2006), in a complex with PRRs (pattern-recognition receptors), directing Grass activity toward SPE (Kambris et al., 2006).
- Sphinx1 and 2: symbol Sphinx; levels 0-1. Sphinx1 and 2 are serine proteases idendified in response to both fungi and Gram-positive bacteria (Kambris et al., 2006).
- Serine Protease Immune Response Integrator: symbol Spirit; levels 0-1. Spirit is a functional chymotrypsin-like serine protease containing a Clip domain (Kambris et al., 2006).
- Spatzle: symbol Spz; levels 0-1. SPZ is the Toll pathway ligand. It is synthesized and secreted as an inactive precursor consisting of a prodomain and a C-terminal region (C-106). In DV patterning, SPZ is processed into its active C-106 form by a serine protease cascade including NDL, SNK, GD and EA. In addition, the sulfotransferase Pipe is required independently of the protease cascade to activate EA. .. In microb recognition, Spatzle-processing enzyme (SPE) is responsible for SPZ cleavage. (Chasan et al., 1992; Hong et al., 1995, Jang et al., 2006).
- Gram-positive bacterial virulence factors: symbol Viru_Fact; levels 0-1. Many pathogens have adapted to their hosts and developed specific strategies to defeat their defenses. Fungi are able to infect insects following deposition of spores on the surface of the cuticle. To penetrate this physical barrier, they secrete several virulence factors such as chitinases and proteases. Virulence factors can be detected by the innate immune system (Bagga et al., 2004; Wang et al., 2005).

Logical rules
- diaminopimelic acid-type: level 1 if GramN_Bact = 1; otherwise 0
   inputs: Gram Negative bacteria (activates)
- Easter: level 1 if Pipe = 1 and Snk = 1; otherwise 0
   inputs: sulfotransferase Pipe (activates), Snake (activates)
- gastrulation-defective: level 1 if Ndl = 1; otherwise 0
   inputs: Nudel (activates)
- Gram-positive specific serine protease: level 1 if ModSP = 1; otherwise 0
   inputs: modular serine protease (activates)
- GNBP1: level 1 if GramP_Bact = 1; otherwise 0
   inputs: Gram positive bacteria (activates)
- Gram- negative binding protein 3: level 1 if Fungi = 1; otherwise 0
   inputs: Fungi (activates)
- modular serine protease: level 1 if GNBP1 = 0 and GNBP3 = 0 and PGRP_SD = 1 or GNBP1 = 0 and GNBP3 = 1 and PGRP_SA = 0 and PGRP_SD = 1 or GNBP1 = 0 and GNBP3 = 1 and PGRP_SA = 1 or GNBP1 = 1 and PGRP_SA = 0 and PGRP_SD = 1 or GNBP1 = 1 and PGRP_SA = 1; otherwise 0
   inputs: GNBP1 (activates), Gram- negative binding protein 3 (activates), PGRP_SA (activates), peptidoglycan recognition proteins (activates)
- Nudel: level 1 if DV_patterning = 1; otherwise 0
   inputs: Dorso ventral patterning (activates)
- PGRP_SA: level 1 if GramP_Bact = 1; otherwise 0
   inputs: Gram positive bacteria (activates)
- peptidoglycan recognition proteins: level 1 if DAP = 1; otherwise 0
   inputs: diaminopimelic acid-type (activates)
- Persephone: level 1 if Nec = 0 and Viru_Fact = 1; otherwise 0
   inputs: Necrotic (inhibits), Gram-positive bacterial virulence factors (activates)
- Snake: level 1 if Gd = 1; otherwise 0
   inputs: gastrulation-defective (activates)
- Spz- processing enzyme: level 1 if Easter = 0 and Psh = 0 and Spheroide = 0 and Sphinx = 0 and Spirit = 1 or Easter = 0 and Psh = 0 and Spheroide = 0 and Sphinx = 1 or Easter = 0 and Psh = 0 and Spheroide = 1 or Easter = 0 and Psh = 1 or Easter = 1; otherwise 0
   inputs: Easter (activates), Persephone (activates), Spheroide (activates), Sphinx1 and 2 (activates), Serine Protease Immune Response Integrator (activates)
- Spheroide: level 1 if Grass = 1; otherwise 0
   inputs: Gram-positive specific serine protease (activates)
- Sphinx1 and 2: level 1 if Grass = 1; otherwise 0
   inputs: Gram-positive specific serine protease (activates)
- Serine Protease Immune Response Integrator: level 1 if Grass = 1; otherwise 0
   inputs: Gram-positive specific serine protease (activates)
- Spatzle: level 1 if SPE = 1; otherwise 0
   inputs: Spz- processing enzyme (activates)
- Gram-positive bacterial virulence factors: level 1 if Fungi = 0 and GramP_Bact = 1 or Fungi = 1; otherwise 0
   inputs: Fungi (activates), Gram positive bacteria (activates)